MNXR95981: R group artificial flux

Reaction: 4 (8Z,11Z,14Z)-eicosatrienoyl-CoA [side 1] + 8 FADH2 [side 2] + 4 NADPH [side 2] = 8 FAD [side 2] + 5 R group 2 Coenzyme A homo sapiens [side 1] + 4 NADP(+) [side 2]
Not balanced or not checked. Transport between compartments.
Compounds:
- (8Z,11Z,14Z)-eicosatrienoyl-CoA (MNXM1104037; chebi:74264), C41H64N7O17P3S, charge -4, SMILES CCCCC/C=C\C/C=C\C/C=C\CCCCCCC(=O)SCCNC(=O)CCNC(=O)[C@H](O)C(C)(C)COP(=O)([O-])OP(=O)([O-])OC[C@H]1O[C@@H](N2C=NC3=C2N=CN=C3N)[C@H](O)[C@@H]1OP(=O)([O-])[O-]
- FADH2 (MNXM1105762; chebi:58307), C27H33N9O15P2, charge -2, SMILES CC1=CC2=C(C=C1C)N(C[C@H](O)[C@H](O)[C@H](O)COP(=O)([O-])OP(=O)([O-])OC[C@H]1O[C@@H](N3C=NC4=C3N=CN=C4N)[C@H](O)[C@@H]1O)C1=C(N2)C(=O)NC(=O)N1
- NADPH (MNXM738702; chebi:57783), C21H26N7O17P3, charge -4, SMILES NC(=O)C1=CN([C@@H]2O[C@H](COP(=O)([O-])OP(=O)([O-])OC[C@H]3O[C@@H](N4C=NC5=C4N=CN=C5N)[C@H](OP(=O)([O-])[O-])[C@@H]3O)[C@@H](O)[C@H]2O)C=CC1
- FAD (MNXM1364149; chebi:57692), C27H33N9O15P2, charge 0, SMILES CC1=CC2=C(C=C1C)N(C[C@H](O)[C@H](O)[C@H](O)COP(=O)(O)OP(=O)(O)OC[C@H]1O[C@@H](N3C=NC4=C3N=CN=C4N)[C@H](O)[C@@H]1O)C1=NC(=O)NC(=O)C1=N2
- R group 2 Coenzyme A homo sapiens (MNXM2278; biggM:R2coa_hs), C22H31N7O17P3S*, charge -4, SMILES [*]C(=O)SCCNC(=O)CCNC(=O)[C@H](O)C(C)(C)COP(=O)([O-])OP(=O)([O-])OC[C@H]1O[C@@H](N2C=NC3=C2N=CN=C3N)[C@H](O)[C@@H]1OP(=O)([O-])[O-]
- NADP(+) (MNXM5; chebi:58349), C21H25N7O17P3, charge -3, SMILES NC(=O)C1=CC=C[N+]([C@@H]2O[C@H](COP(=O)([O-])OP(=O)([O-])OC[C@H]3O[C@@H](N4C=NC5=C4N=CN=C5N)[C@H](OP(=O)([O-])[O-])[C@@H]3O)[C@@H](O)[C@H]2O)=C1

The same reaction in each source database:
- BiGG ARTFR205 (R group artificial flux): 2 Flavin adenine dinucleotide oxidized [mitochondrion] + Nicotinamide adenine dinucleotide phosphate [mitochondrion] + 1.25 R group 2 Coenzyme A homo sapiens [cytosol] = 2 Flavin adenine dinucleotide reduced [mitochondrion] + H+ [mitochondrion] + Nicotinamide adenine dinucleotide phosphate - reduced [mitochondrion] + Dihomo-gamma-linolenyl coenzyme A [cytosol]
